CARMIL3 (Homo sapiens): relations recorded in Comparative Toxicogenomics Database

CARMIL3 is affected by 2,3,7,8-tetrachlorodibenzodioxine [PMID 21570461, 22574217]; N(alpha)-methyl-L-tryptophan [PMID 31054353]; O-methyleugenol [PMID 32234424]; acrylamide [PMID 32763439]; aflatoxin B1 [PMID 27153756, 30157460]; benzo[a]pyrene [PMID 27901495, 32234424]; bisphenol A [PMID 25181051, 30816183, 31715268, 32156529]; clothianidin [PMID 29044138]; ethylbenzene [PMID 26018793]; ethylparaben [PMID 37690743]; toluene [PMID 26018793]; urethane [PMID 28818685]; xylene [PMID 26018793].